CTC2, Halogenase (MITE MITE0000364; uniprot A0A1B7YCJ8, genpept OBR09776.1)

Organism: Colletotrichum higginsianum IMI 349063
Cluster: Colletochlorin A, Colletorin A, Colletochlorin B, Colletochlorin D (MIBiG BGC0002812)
Converts Colletorin D into Colletochlorin D and Colletorin B into Colletochlorin B.

Reaction 1: halogenation. Chlorination of Colletorin D to produce Colletochlorin D
  CC(C)=CCc1c(O)cc(C)c(C=O)c1O => CC(C)=CCc1c(O)c(Cl)c(C)c(C=O)c1O
  reaction SMARTS: CC(C)=CCc1c(O)cc(C)c(C=O)c1O>>CC(C)=CCc1c(O)c(Cl)c(C)c(C=O)c1O
  evidence: Heterologous expression; doi:10.1016/j.ymben.2023.10.002

References: doi:10.1016/j.ymben.2023.10.002